MCSP- and ABCB5-enriched CTCs exhibit distinct transcriptional programming
Immunomagnetic-Enriched Subpopulations of Melanoma Circulating Tumour Cells (CTCs) Exhibit Distinct Transcriptome Profiles. Carlos Aya-Bonilla, et al. Cancers (Basel). 2019 Feb;11(2):157. PMC6406574, F3

MCSP- and ABCB5-enriched CTCs exhibit distinct transcriptional programming, with ABCB5 CTCs displaying an invasive phenotype. Schematic representation of cellular hallmarks enriched by the genes found to be differentially up-regulated in (A) MCSP- and (B) ABCB5-enriched CTCs. Enriched cellular hallmarks in CTCs are shown in green boxes, while genes shown in grey are those that were not found enriched in this study but are known to be important for melanomagenesis. Canonical pathway signalling is indicated by continuous arrows and dotted arrows indicates a previously reported interaction.
